Left side:
- (2E,6E,10E,14E)-geranylfarnesyl diphosphate [all-trans-pentaprenyl diphosphate(3−)]: CHEBI:57907; formula C25H41O7P2, charge -3; SMILES CC(C)=CCC/C(C)=C/CC/C(C)=C/CC/C(C)=C/CC/C(C)=C/COP(=O)([O-])OP(=O)([O-])[O-]
- H2O [water]: CHEBI:15377; formula H2O, charge 0; SMILES O
Right side:
- preaspterpenacid acid I: CHEBI:191389; formula C25H42O, charge 0; SMILES CC(C)[C@H]1CC[C@]2(C)C[C@@H]3[C@@H](C)CC[C@@]45[C@@H](CC[C@@H]4C)[C@]5(C)[C@@]3(O)C[C@@H]12
- diphosphate [diphosphate(3−)]: CHEBI:33019; formula HO7P2, charge -3; SMILES O=P([O-])([O-])OP(=O)([O-])O
Reaction SMILES (left to right): CC(C)=CCC/C(C)=C/CC/C(C)=C/CC/C(C)=C/CC/C(C)=C/COP(=O)([O-])OP(=O)([O-])[O-].[H]O[H]>>[H][C@@]12CC[C@H](C)[C@@]13CC[C@H](C)[C@@]1([H])C[C@@]4(C)CC[C@H](C(C)C)[C@]4([H])C[C@]1(O)[C@@]23C.O=P([O-])([O-])OP(=O)([O-])O
Status: approved, chemically balanced.

Enzymes curated in Swiss-Prot (2 proteins, 2 organisms):
- Aspergillus terreus: sttA, Preaspterpenacid I synthase sttA (P9WEV2; physiological direction left-to-right; experimental; PMID:34085529)
- Aspergillus terreus (strain NIH 2624 / FGSC A1156): sttA, Preaspterpenacid I synthase sttA (Q0CRW6; physiological direction left-to-right; experimental; PMID:34085529)

Literature: PMID:34085529

These participants make up RHEA:71995: (2E,6E,10E,14E)-geranylfarnesyl diphosphate + H2O = preaspterpenacid acid I + diphosphate
